Curated chemical-gene interactions, Comparative Toxicogenomics Database
Organism: Mus musculus

The compound results in decreased expression of mRNA:
- Casp1, Nos2 (PMID 15081244)

The compound results in decreased activity of protein:
- Rela (PMID 12716482)

Interactions in context:
- the compound inhibits the reaction [TNF protein results in increased activity of RELA protein] (PMID 12716482)

Compound: nitroflurbiprofen (MeSH C095631)
